Organism: Bacillus subtilis 168
Source: SubtiWiki

Genes in order:
1. nfrA (BSU_38110): FMN-containing NADPH-linked nitro/flavin reductase
2. ywcH (BSU_38100): unknown

Sigma factor: sigA, sigD
Repressed by: spo0A
Activated by: spx

Operon: nfrA to ywcH operon
